Caudal-related homeobox transcription factor 2 plays different roles in embryo, intestinal epithelium and colorectal cancers
The role of transcription factor caudal-related homeobox transcription factor 2 in colorectal cancer. Chin-Chia Wu, et al. Tzu Chi Med J. 2020 Oct-Dec;32(4):305-311. PMC7605288, F1

Caudal-related homeobox transcription factor 2 plays different roles in embryo, intestinal epithelium and colorectal cancers. (a) In blastocyst, caudal-related homeobox transcription factor 2 determines the gut development by downregulation of Oct 4 and Nanog. In the intestinal epithelial cell, caudal-related homeobox transcription factor 2 could both promote and inhibit proliferation to maintain the renewal of the intestinal epithelium. (b) In the colorectal cancer cells, caudal-related homeobox transcription factor 2 downregulates the Wnt pathway and prevents G1-S cell cycle transition. Overexpression of caudal-related homeobox transcription factor 2 decreases the epithelial mesenchymal transition. Caudal-related homeobox transcription factor 2 protein binds to ATM and prevents DNA double strand break repair in colorectal cancer cells

Candidate Homo sapiens genes, from OCR of the figure and alias matching: APC, CTNNB1, AXIN2, CDX2, CDK2, NANOG, GSK3B, MTOR, ATM
